Relations of Homo sapiens MIR3714 in Comparative Toxicogenomics Database, through Pathway Commons

MIR3714 is affected by hydrogen peroxide [PMID 26339600].